Gene cluster studied by experiment.
Organism: Streptococcus pneumoniae
Genome: AE005672.3, 1710372-1718159
Loci: SP_1795-SP_1800
Evidence: gene deletion mutant and growth assay, qRT-PCR
PMID: 23264576

Genes in order:

SP_1795, 1-1320 (-): CAZyme, GH32
SP_1796, 1330-2946 (-): transporter, TC 3.A.1.1.9
SP_1797, 2975-3892 (-): transporter, TC 3.A.1.1.29
SP_1798, 3876-4793 (-): transporter, TC 3.A.1.1.10
SP_1799, 4944-5945 (-): transcription factor, LacI,DBD-SUPERFAMILY + 0036955
SP_1800, 6307-7788 (-): transcription factor, HTH_Mga,Mga,PRD_Mga,DBD-SUPERFAMILY + 0039384,DBD-SUPERFAMILY + 0040266

Name of this entry: fructan degradation locus of Streptococcus pneumoniae (PUL0278).